One subsystem of OptFlux repository model iAK692, a genome-scale metabolic model of an organism that the file does not name: 2 reactions.

reaction | equation | compartment | EC | gene rule | PMID
CTPtex | CTP [cytosol] <-> CTP [extra_organism] | several | - | - | - Closed in the default model.
Boundary reactions, extra_organism, closed by default: CTP.

Subsystem: CTP exchange